Drug: Olsalazine (INN)
KEGG drug D08295

Properties:
* Formula: C14H10N2O6
* Exact mass: 302.0539
* Mol weight: 302.24

Efficacy:
* Anti-inflammatory (gastrointestinal)

Class:
* Anti-inflammatory
* DG01504  Nonsteroidal anti-inflammatory drug (NSAID)
* DG01909  Anti-inflammatory drug, salicylic acid derivatives

Classification:
* Anatomical Therapeutic Chemical (ATC) classification > A ALIMENTARY TRACT AND METABOLISM > A07 ANTIDIARRHEALS, INTESTINAL ANTIINFLAMMATORY/ANTIINFECTIVE AGENTS > A07E INTESTINAL ANTIINFLAMMATORY AGENTS > A07EC Aminosalicylic acid and similar agents > A07EC03 Olsalazine
* Drug groups > Anti-inflammatory > DG01504  Nonsteroidal anti-inflammatory drug (NSAID) > DG01909  Anti-inflammatory drug, salicylic acid derivatives > DG00099  Olsalazine

Comment:
* Salicylic acid derivative
* Same as: C07323
* ATC code: A07EC03
* Chemical structure group: DG00099
* Product (DG00099): D00727<US>

Cross-references:
* CAS: 15722-48-2
* PubChem: 96024982
* PDB-CCD: JBC[PDBj]
* LigandBox: D08295
* NIKKAJI: J227.692E
